EC 1.14.12.7: phthalate 4,5-dioxygenase

Reaction catalysed:
- phthalate + NADH + O2 + H(+) = cis-4,5-dihydroxycyclohexa-2,6-diene-1,2-dicarboxylate + NAD(+)
Other names: PDO; phthalate dioxygenase
Comments:
- A system, containing a reductase which is an iron-sulfur flavoprotein (FMN), an iron-sulfur oxygenase, and no independent ferredoxin.
Class: Oxidoreductases (EC 1.-.-.-) > Acting on paired donors, with incorporation or reduction of molecular oxygen. The oxygen incorporated need not be derived from O2 (EC 1.14.-.-) > With NADH or NADPH as one donor, and incorporation of two atoms of oxygen into one donor (EC 1.14.12.-)
Rhea reactions: phthalate + NADH + O2 + H(+) = cis-4,5-dihydroxycyclohexa-2,6-diene-1,2-dicarboxylate + NAD(+) (RHEA:17489)
Cofactors recorded on its proteins: FMN (1), [2Fe-2S] cluster (1), Fe cation (1)
Pathways recorded on its proteins:
- Xenobiotic degradation; phthalate degradation; 3,4-dihydroxybenzoate from phthalate (2)

Swiss-Prot proteins (2 in 1 organisms):
- Pseudomonas putida (Arthrobacter siderocapsulatus): pht2 (Q05182), pht3 (Q05183)
